EC 3.4.21.6: coagulation factor Xa (BRENDA) (part 6 of 18)
Reaction: selective cleavage of Arg-/-Thr and then Arg-/-Ile bonds in prothrombin to form thrombin

Inhibitors (-) (continued):
- 1-[(4-[[(5-chloro-1H-indol-2-yl)carbonyl]amino]-3-[[(5-methyl-4,5,6,7-tetrahydro[1,3]thiazolo[5,4-c]pyridin-2-yl)carbonyl]amino]phenoxy)methyl]cyclopropanecarboxylic acid; Homo sapiens [Yoshikawa 2011]
- 1-[(4-amino-1H-pyrrolo[3,2-c]pyridin-2-yl)methyl]-4-[(6-chlorobenzo[b]thien-2-yl)sulfonyl]-piperazin-2-one; Homo sapiens [Choi-Sledeski 2003]
- 1-[(4-aminoquinazolin-7-yl)methyl]-4-[(6-chloro-1-benzothiophen-2-yl)sulfonyl]piperazin-2-one; Homo sapiens [Pinto 2010]
- 1-[(6-chloro-2-naphthyl)sulfonyl]-4-[(1-pyridin-4-ylpiperidin-4-yl)carbonyl]piperazine; Homo sapiens [Nagata 2007]
- 1-[1-(3-amino-1,2-benzoxazol-5-yl)-3-(trifluoromethyl)-1H-pyrazol-5-yl]-2-(4-[2-[(dimethylamino)methyl]-1H-imidazol-1-yl]phenyl)ethanone; Homo sapiens [Pinto 2010]
- 1-[2-([2-[(5-chloropyridin-2-yl)carbamoyl]-4-methoxyphenyl]carbamoyl)-5-(N,N-dimethylcarbamimidoyl)phenyl]piperidine-4-carboxylic acid; Homo sapiens [Pinto 2010]
- 1-[2-(aminomethyl)phenyl]-N-(3-fluoro-2'-sulfamoylbiphenyl-4-yl)-3-(trifluoromethyl)-1H-pyrazole-5-carboxamide; Homo sapiens [Pinto 2010]
- 1-[2-[(5-chloropyridin-2-yl)amino]-2-oxoethyl]-N-[1-(propan-2-yl)piperidin-4-yl]-1H-indole-2-carboxamide; Homo sapiens [Pinto 2010]
- 1-[2-[(5-chlorothiophen-2-yl)amino]-2-oxoethyl]-N-[4-(3-oxomorpholin-4-yl)phenyl]-D-prolinamide; Homo sapiens [de Candia 2009a]
- 1-[2-[(aminooxy)sulfinyl]phenyl]-6-(2'-[[(3R)-3-hydroxypyrrolidin-1-yl]methyl]biphenyl-4-yl)-3-(trifluoromethyl)-1,4,5,6-tetrahydro-7H-pyrazolo[3,4-c]pyridin-7-one; Homo sapiens [Pinto 2006]
- 1-[3-(5-amino-1,3,4-thiadiazol-2-yl)phenyl]-N-[3-fluoro-2'-(methylsulfonyl)biphenyl-4-yl]-3-(trifluoromethyl)-1H-pyrazole-5-carboxamide; Homo sapiens [Quan 2010]
- 1-[3-(5-amino-4H-1,2,4-triazol-3-yl)phenyl]-N-[3-fluoro-2'-(methylsulfonyl)biphenyl-4-yl]-3-(trifluoromethyl)-1H-pyrazole-5-carboxamide; Homo sapiens [Quan 2010]
- 1-[3-(5-oxo-4,5-dihydro-1H-1,2,4-triazol-3-yl)phenyl]-6-[2'-(pyrrolidin-1-ylmethyl)biphenyl-4-yl]-3-(trifluoromethyl)-1,4,5,6-tetrahydro-7H-pyrazolo[3,4-c]pyridin-7-one; Homo sapiens [Quan 2010]
- 1-[3-(aminomethyl)phenyl]-N-3-fluoro-[2'-(methylsulfonyl)-[1,1'-biphenyl]-4-yl]-3-(trifluoromethyl)-1H-pyrazole-5-carboxamide (i.e. DPC423, highly potent, selective, and orally bioavailable inhibitor); Homo sapiens [Pinto 2001]
- 1-[3-(aminomethyl)phenyl]-N-[2'-(aminosulfonyl)-[1,1'-biphenyl]-4-yl]-3-methyl-1H-pyrazole-5-carboxamide trifluoro acetic acid salt; Homo sapiens [Pinto 2001]
- 1-[3-(aminomethyl)phenyl]-N-[3-fluoro-2'-(methylsulfonyl)-[1,1'-biphenyl]-4-yl]-3-(trifluoromethyl)-1H-pyrazole-5-carboxamide (i.e. DPC 423); Homo sapiens [Pinto 2001]
- 1-[3-(aminomethyl)phenyl]-N-[3-fluoro-2'-(methylsulfonyl)biphenyl-4-yl]-3-(trifluoromethyl)-1H-pyrazole-5-carboxamide; Homo sapiens [Pinto 2010]
- 1-[3-(aminomethyl)phenyl]-N-[4-(2-iminopyrrolidin-1-yl)phenyl]-3-(trifluoromethyl)-1H-pyrazole-5-carboxamide; Homo sapiens [de Candia 2009a]
- 1-[3-[([1-[3-fluoro-2'-(methoxysulfinyl)biphenyl-4-yl]-2-oxopiperidin-3-yl]methyl)sulfonyl]phenyl]pyridinium; Homo sapiens [Smallheer 2008]
- 1-[3-[6-[2'-[(dimethylamino)methyl]biphenyl-4-yl]-7-oxo-3-(trifluoromethyl)-4,5,6,7-tetrahydro-1H-pyrazolo[3,4-c]pyridin-1-yl]phenyl]urea; Homo sapiens [Pinto 2006]
- 1-[3-[amino(imino)methyl]phenyl]-N-[2'-(aminosulfonyl)[1,1'-biphenyl]-4-yl]-3-methyl-1H-pyrazole-5-carboxamide; Homo sapiens [Pinto 2001]
- 1-[4-[1-(5-methoxypyridin-2-yl)-7-oxo-3-(trifluoromethyl)-1,4,5,7-tetrahydro-6H-pyrazolo[3,4-c]pyridin-6-yl]phenyl]-1,2-dihydropyridine-2-sulfonamide; Homo sapiens [de Candia 2009a]
- 1-[4-amino-3-[([1-[3-fluoro-2'-(methoxysulfinyl)biphenyl-4-yl]-2-oxopiperidin-3-yl]methyl)sulfonyl]phenyl]pyridinium; Homo sapiens [Smallheer 2008]
- 1-[5-(4-[3-[(6-chloronaphthalen-2-yl)sulfonyl]propanoyl]piperazin-1-yl)imidazo[1,2-a]pyridin-2-yl]-2-ethylpropan-2-ol; Homo sapiens [Imaeda 2008a]
- 1-[5-(4-[3-[(6-chloronaphthalen-2-yl)sulfonyl]propanoyl]piperazin-1-yl)imidazo[1,2-a]pyridin-2-yl]ethanol; Homo sapiens [Imaeda 2008a]
- 1-[5-(4-[3-[(6-chloronaphthalen-2-yl)sulfonyl]propanoyl]piperazin-1-yl)imidazo[1,2-a]pyridin-2-yl]propan-2-ol; Homo sapiens [Imaeda 2008a]
- 1-[[2-(5-chlorothiophen-2-yl)-1,3-thiazol-5-yl]methyl]-N-[4-(3-oxomorpholin-4-yl)phenyl]-D-prolinamide; Homo sapiens [de Candia 2009a]
- 1-[[4-([4-chloro-2-[(5-chloropyridin-2-yl)carbamoyl]phenyl]carbamoyl)phenyl]carbonoimidoyl]piperidine-4-carboxylic acid; Homo sapiens [Pinto 2010]
- 1-[[5-(5-chlorothiophen-2-yl)-1,2-oxazol-3-yl]methyl]-N-[1-(propan-2-yl)piperidin-4-yl]-1H-indole-2-carboxamide; Homo sapiens [Pinto 2010]
- 1-carbamimidoyl-N-[3-[(4-fluorobenzyl)oxy]phenyl]piperidine-3-carboxamide; Homo sapiens [de Candia 2009b]
- 1-carbamimidoyl-N-[3-[(4-fluorobenzyl)oxy]phenyl]piperidine-4-carboxamide; Homo sapiens [de Candia 2009b]
- 1-palmitoyl-2-oleoyl-3-sn-phosphatidylcholine (in vesicles with 1,2-palmitoyl-2-oleoyl-3-sn-phosphatidylcholine, 18fold activation of enzyme activity with prothrombin); Bos taurus [Majumder 2003]
- 10-[(5-chloro-1H-indol-2-yl)sulfonyl]-1'-(4,5-dihydro-1,3-oxazol-2-yl)-2-methyldihydro-1H-spiro[imidazo[5',1':2,3]imidazo[1,2-a]pyrazine-5,4'-piperidine]-3,8(2H,9H)-dione; Homo sapiens [de Candia 2009a]
- 1H-pyrrolo[3,2-c]pyridine-1-acetamide, 2-[[4-[(6-chlorobenzo[b]thien-2-yl)sulfonyl]-2-oxo-1-piperazinyl]methyl]-; Rattus norvegicus [Choi-Sledeski 2003]
- 1H-pyrrolo[3,2-c]pyridine-1-acetic acid, 2-[[4-[(6-chlorobenzo[b]thien-2-yl)sulfonyl]-2-oxo-1-piperazinyl]methyl]-; Rattus norvegicus [Choi-Sledeski 2003]
- 1H-pyrrolo[3,2-c]pyridine-1-acetic acid, 2-[[4-[(6-chlorobenzo[b]thien-2-yl)sulfonyl]-2-oxo-1-piperazinyl]methyl]-, methyl ester; Rattus norvegicus [Choi-Sledeski 2003]
- 2,2'-ethane-1,2-diylbis(1-benzofuran-5-carboximidamide); Homo sapiens [Pinto 2010]
- 2,2,4,7-tetramethyl-6-[2-(4-methylphenyl)[1,2,4]triazolo[1,5-a]pyrimidin-7-yl]-1,2,3,4-tetrahydroquinoline (89% activity at 0.03 mM); Homo sapiens [Ilin 2019]
- 2-(1-[(2S)-3-[(6-chloronaphthalen-2-yl)sulfonyl]-2-hydroxypropanoyl]piperidin-4-yl)-5-methyl-1,2-dihydro-3H-imidazo[1,5-c]imidazol-3-one; Homo sapiens [Pinto 2010]
- 2-(1-[3-[(6-chloronaphthalen-2-yl)sulfonyl]propanoyl]piperidin-4-yl)-5-methyl-1,2-dihydro-3H-imidazo[1,5-c]imidazol-3-one; Homo sapiens [Pinto 2010]
- 2-(1-[3-[(6-chloronaphthalen-2-yl)sulfonyl]propanoyl]piperidin-4-yl)-5-methyl-1,2-dihydro-3H-imidazo[1,5-c]imidazol-3-one (inhibitor shows bioavailability under both fasted and fed conditions); Macaca fascicularis [Imaeda 2008b]
- 2-(1-[3-[(6-chloronaphthalen-2-yl)sulfonyl]propanoyl]piperidin-4-yl)-5-methyl-1,2-dihydro-3H-imidazo[1,5-c]imidazol-3-one (inhibitor shows bioavailability under both fasted and fed conditions and antithrombotic efficacy in a rat model of venous thrombosis after oral administration, without a significant increase in bleeding time); Rattus norvegicus [Imaeda 2008b]
- 2-(1-[3-[(6-chloronaphthalen-2-yl)sulfonyl]propanoyl]piperidin-4-yl)-5-methyl-1,2-dihydro-3H-imidazo[1,5-c]imidazol-3-one (selective for factor Xa over thrombin, trypsin, plasmin, and tissue plasminogen activator); Homo sapiens [Imaeda 2008b]
- 2-(2-aminoethoxy)-N-[2-[(5-chloropyridin-2-yl)carbamoyl]-4-fluorophenyl]-4-(morpholin-4-yl)benzamide; Homo sapiens [de Candia 2009a]
- 2-(2-hydroxy-5-methylbiphenyl-3-yl)-1H-indole-5-carboxamidine; Homo sapiens [Verner 2001]
- 2-(2-hydroxybiphenyl-3-yl)-1H-indole-5-carboxamidine; Homo sapiens [Verner 2001]
- 2-(2-hydroxybiphenyl-3-yl)benzofuran-5-carboxamidine; Homo sapiens [Verner 2001]
- 2-(2-hydroxyphenyl)1H-benzoimidazole-5-carboxamidine; Homo sapiens [Verner 2001]
- 2-(2-hydroxyphenyl)1H-indole-5-carboxamidine; Homo sapiens [Verner 2001]
- 2-(2-hydroxyphenyl)3-methyl-3H-benzoimidazole-5-carboxamidine; Homo sapiens [Verner 2001]
- 2-(2-methoxybiphenyl-3-yl)-1H-indole-5-carboxamidine; Homo sapiens [Verner 2001]
- 2-(3,5-dibromo-2-hydroxyphenyl)-1H-indole-5-carboxamidine; Homo sapiens [Verner 2001]
- 2-(3-aminomethyl-phenyl)-5-methyl-2H-pyrazole-3-carboxylic acid (2'-methanesulfonyl-biphenyl-4-yl)-amide; Homo sapiens [Pinto 2001]
- 2-(3-aminomethyl-phenyl)-5-methyl-2H-pyrazole-3-carboxylic acid (3-fluoro-2'-methanesulfonyl-biphenyl-4-yl)-amide; Homo sapiens [Pinto 2001]
- 2-(3-aminomethyl-phenyl)-5-methyl-2H-pyrazole-3-carboxylic acid (3-fluoro-2'-sulfamoyl-biphenyl-4-yl)-amide; Homo sapiens [Pinto 2001]
- 2-(3-aminomethyl-phenyl)-5-trifluoromethyl-2H-pyrazole-3-carboxylic acid (2'-methanesulfonyl-biphenyl-4-yl)-amide; Homo sapiens [Pinto 2001]
- 2-(3-aminomethyl-phenyl)-5-trifluoromethyl-2H-pyrazole-3-carboxylic acid (2'-sulfamoyl-biphenyl-4-yl)-amide; Homo sapiens [Pinto 2001]
- 2-(3-aminomethyl-phenyl)-5-trifluoromethyl-2H-pyrazole-3-carboxylic acid (3-fluoro-2'-sulfamoyl-biphenyl-4-yl)-amide; Homo sapiens [Pinto 2001]
- 2-(3-bromo-2-hydroxy-5-methylphenyl)-1H-indole-5-carboxamidine; Homo sapiens [Verner 2001]
- 2-(3-bromo-2-hydroxy-5-nitrophenyl)-1H-indole-5-carboxamidine; Homo sapiens [Verner 2001]
- 2-(3-bromo-2-hydroxyphenyl)-1H-indole-5-carboxamidine; Homo sapiens [Verner 2001]
- 2-(3-carbamimidoyl-phenyl)-5-methyl-2H-pyrazole-3-carboxylic acid (3-bromo-2'-sulfamoyl-biphenyl-4-yl)-amide; Homo sapiens [Pinto 2001]
- 2-(3-carbamimidoyl-phenyl)-5-methyl-2H-pyrazole-3-carboxylic acid (3-chloro-2'-sulfamoyl-biphenyl-4-yl)-amide; Homo sapiens [Pinto 2001]
- 2-(3-carbamimidoyl-phenyl)-5-methyl-2H-pyrazole-3-carboxylic acid (3-fluoro-2'-methanesulfonyl-biphenyl-4-yl)-amide; Homo sapiens [Pinto 2001]
- 2-(3-carbamimidoyl-phenyl)-5-methyl-2H-pyrazole-3-carboxylic acid (3-fluoro-2'-sulfamoyl-biphenyl-4-yl)-amide; Homo sapiens [Pinto 2001]
- 2-(3-carbamimidoyl-phenyl)-5-methyl-2H-pyrazole-3-carboxylic acid [5-(2-sulfamoyl-phenyl)-pyridin-2-yl]-amide; Homo sapiens [Pinto 2001]
- 2-(3-carbamimidoyl-phenyl)-5-methyl-2H-pyrazole-3-carboxylic acid [5-(2-sulfamoyl-phenyl)-pyrimidin-2-yl]-amide; Homo sapiens [Pinto 2001]
- 2-(3-carbamimidoyl-phenyl)-5-trifluoromethyl-2H-pyrazole-3-carboxylic acid (2'-methanesulfonyl-biphenyl-4-yl)-amide; Homo sapiens [Pinto 2001]
- 2-(3-carbamimidoyl-phenyl)-5-trifluoromethyl-2H-pyrazole-3-carboxylic acid (3-fluoro-2'-methanesulfonyl-biphenyl-4-yl)-amide; Homo sapiens [Pinto 2001]
- 2-(3-carbamimidoyl-phenyl)-5-trifluoromethyl-2H-pyrazole-3-carboxylic acid (3-fluoro-2'-sulfamoyl-biphenyl-4-yl)-amide; Homo sapiens [Pinto 2001]
- 2-(3-carbamimidoyl-phenyl)-5-trifluoromethyl-2H-pyrazole-3-carboxylic acid [5-(2-sulfamoyl-phenyl)-pyridin-2-yl]-amide; Homo sapiens [Pinto 2001]
- 2-(3-carbamimidoyl-phenyl)-5-trifluoromethyl-2H-pyrazole-3-carboxylic acid [5-(2-sulfamoyl-phenyl)-pyrimidin-2-yl]-amide; Homo sapiens [Pinto 2001]
- 2-(4-[(2S)-3-[(6-chloronaphthalen-2-yl)sulfonyl]-2-hydroxypropanoyl]piperazin-1-yl)-5-methyl-1,2-dihydro-3H-imidazo[1,5-c]imidazol-3-one; Homo sapiens [de Candia 2009a]
- 2-(4-[[(5-chloro-1H-indol-2-yl)carbonyl]amino]-3-[[(5-methyl-4,5,6,7-tetrahydro[1,3]thiazolo[5,4-c]pyridin-2-yl)carbonyl]amino]phenoxy)-2-methylpropanoic acid; Homo sapiens [Yoshikawa 2011]
- 2-(4-[[(5-chloro-1H-indol-2-yl)carbonyl]amino]-3-[[(5-methyl-4,5,6,7-tetrahydro[1,3]thiazolo[5,4-c]pyridin-2-yl)carbonyl]amino]phenoxy)propanoic acid; Homo sapiens [Yoshikawa 2011]
- 2-(4-[[(5-chloro-1H-indol-2-yl)carbonyl]amino]-3-[[(5-methyl-4,5,6,7-tetrahydro[1,3]thiazolo[5,4-c]pyridin-2-yl)carbonyl]amino]phenyl)propanoic acid; Homo sapiens [Yoshikawa 2011]
- 2-(5-bromo-2-hydroxybiphenyl-3-yl)-1H-indole-5-carboxamidine; Homo sapiens [Verner 2001]
- 2-(5-carbamimidoyl-2-hydroxyphenoxy)ethyl 4-(pyrrolidin-1-ylcarbonoimidoyl)benzoate; Homo sapiens [de Candia 2009a]
- 2-(5-chloro-2-hydroxybiphenyl-3-yl)-1H-indole-5-carboxamidine; Homo sapiens [Verner 2001]
- 2-(5-nitro-2-hydroxybiphenyl-3-yl)-1H-indole-5-carboxamidine; Homo sapiens [Verner 2001]
- 2-(R)-(3-carbamimidoylbenzyl)-3-(R)-[4-(1-oxypyridin-4-yl)benzoylamino]-butyric acid methyl ester (i.e. FXV673, highly specific fo factor Xa compared to other serine proteases, increases the coagulation time, inhibition kinetics of the enzyme complex bound factor Xa, no effect on platelet aggregation); Homo sapiens [Chu 2001]
- 2-(R)-(3-carbamimidoylbenzyl)-3-(R)-[4-(1-oxypyridin-4-yl)benzoylamino]-butyric acid methyl ester (i.e. FXV673, highly specific fo factor Xa compared to other serine protesases, increases the coagulation time, inhibition kinetics of the enzyme complex bound factor Xa, inhibition of thrombus formation in vivo in the acute arterial and venous electrolytic injury canine model, no effect on platelet aggregation); Canis lupus familiaris [Chu 2001]
- 2-(R)-(3-carbamimidoylbenzyl)-3-(R)-[4-(1-oxypyridin-4-yl)benzoylamino]-butyric acid methyl ester (i.e. FXV673, highly specific fo factor Xa compared to other serine protesases, increases the coagulation time, inhibition kinetics of the enzyme complex bound factor Xa, no effect on platelet aggregation); Oryctolagus cuniculus [Chu 2001]
- 2-[(3-carbamimidoylphenoxy)amino]-2-[2-(hexopyranosyloxy)phenyl]-N-[2-(4-methylpiperazin-1-yl)-2-oxoethyl]acetamide; Homo sapiens [de Candia 2009a]
- 2-[(4-carbamimidoylbenzoyl)amino]-N-[(5-chloropyridin-2-yl)oxy]-5-methoxybenzamide; Homo sapiens [de Candia 2009a]
- 2-[(benzylsulfonyl)amino]-N-[2-[(4-carbamimidoylbenzyl)amino]-2-oxoethyl]-4-(1-oxidopyridin-2-yl)butanamide; Homo sapiens [de Candia 2009a]
- 2-[(benzylsulfonyl)amino]-N-[2-[(4-carbamimidoylbenzyl)amino]-2-oxoethyl]-4-phenylbutanamide; Homo sapiens [de Candia 2009a]
- 2-[3-[(benzylsulfonyl)amino]-2-hydroxyazepan-1-yl]-N-[(2S)-5-carbamimidamido-1-(2,3-dihydro-1,3-thiazol-2-yl)-1-oxopentan-2-yl]acetamide; Homo sapiens [Pinto 2010]
- 2-[3-[(benzylsulfonyl)amino]-2-oxopyridin-1(2H)-yl]-N-[(2S)-5-carbamimidamido-1-(2,3-dihydro-1,3-thiazol-2-yl)-1-oxopentan-2-yl]acetamide; Homo sapiens [Pinto 2010]
- 2-[5-(4-[3-[(6-chloronaphthalen-2-yl)sulfonyl]propanoyl]piperazin-1-yl)imidazo[1,2-a]pyridin-2-yl]propan-2-ol; Homo sapiens [Imaeda 2008a]
- 2-[5-carbamimidoyl-2-(2-methylpropoxy)phenoxy]ethyl 4-[(1-ethanimidoylpiperidin-4-yl)oxy]benzoate; Homo sapiens [de Candia 2009a]
- 2-[6-[2'-[(dimethylamino)methyl]biphenyl-4-yl]-7-oxo-3-(trifluoromethyl)-4,5,6,7-tetrahydro-1H-pyrazolo[3,4-c]pyridin-1-yl]benzamide; Homo sapiens [Pinto 2006]
- 2-[6-[3-([[(E)-2-(5-chlorothiophen-2-yl)ethenyl]sulfonyl]amino)-2-oxopyrrolidin-1-yl]pyridin-3-yl]benzenesulfonamide; Homo sapiens [Pinto 2010]
- 2-[[(4-bromophenyl)carbamoyl]amino]-N-[4-(N,N-dimethylcarbamimidoyl)phenyl]-2-phenylacetamide; Homo sapiens [de Candia 2009a]
- 2-[[4-(dimethylamino)benzoyl]amino]-N-(5-methoxypyridin-2-yl)-5-[(methylsulfonyl)amino]benzamide; Homo sapiens [Pinto 2010]
- 2-[[[4-[(1-ethanimidoylpiperidin-4-yl)oxy]phenyl](methylsulfonyl)amino]methyl]-1-benzothiophene-5-carboximidamide; Homo sapiens [Pinto 2010]
- 2-[N2-(benzylsulfonyl)-D-arginylglycyl-L-arginyl]-1,3-thiazole; Homo sapiens [Pinto 2010]
- 2-biphenyl-3-yl-1H-indole-5-carboxamidine; Homo sapiens [Verner 2001]
- 2-cyano-1-(2-methyl-1-benzofuran-5-yl)-3-[2-oxo-1-[2-oxo-2-(pyrrolidin-1-yl)ethyl]azepan-3-yl]guanidine; Homo sapiens [Pinto 2010]
- 2-{[4-(4-methyl-1,4-diazepan-1-yl)benzoyl]amino}-N-(2-methylphenyl)benzamide (16% inhibition at 0.00136 mM); Homo sapiens [Ishihara 2015]
- 2-{[4-(4-methyl-1,4-diazepan-1-yl)benzoyl]amino}-N-(3-methylphenyl)benzamide (88% inhibition at 0.00136 mM); Homo sapiens [Ishihara 2015]
- 2-{[4-(4-methyl-1,4-diazepan-1-yl)benzoyl]amino}-N-(4-methylphenyl)benzamide (94% inhibition at 0.00136 mM); Homo sapiens [Ishihara 2015]
- 2-{[4-(4-methyl-1,4-diazepan-1-yl)benzoyl]amino}-N-(4-methylpyridin-2-yl)benzamide (56% inhibition at 0.00136 mM); Homo sapiens [Ishihara 2015]
- 2-{[4-(4-methyl-1,4-diazepan-1-yl)benzoyl]amino}-N-(4-phenoxyphenyl)benzamide (22% inhibition at 0.00136 mM); Homo sapiens [Ishihara 2015]
- 2-{[4-(4-methyl-1,4-diazepan-1-yl)benzoyl]amino}-N-(5-methylpyridin-2-yl)benzamide (73% inhibition at 0.00136 mM); Homo sapiens [Ishihara 2015]
- 2-{[4-(4-methyl-1,4-diazepan-1-yl)benzoyl]amino}-N-(6-methylpyridin-2-yl)benzamide (9% inhibition at 0.00136 mM); Homo sapiens [Ishihara 2015]
- 2-{[4-(4-methyl-1,4-diazepan-1-yl)benzoyl]amino}-N-(pyridin-2-yl)benzamide (38% inhibition at 0.00136 mM); Homo sapiens [Ishihara 2015]
- 2-{[4-(4-methyl-1,4-diazepan-1-yl)benzoyl]amino}-N-[4-(propan-2-yl)phenyl]benzamide (23% inhibition at 0.00136 mM); Homo sapiens [Ishihara 2015]
- 2-{[4-(4-methyl-1,4-diazepan-1-yl)benzoyl]amino}-N-[4-(trifluoromethoxy)phenyl]benzamide (32% inhibition at 0.00136 mM); Homo sapiens [Ishihara 2015]
- 3-(1-[5-((2S,6R)-2,6-dimethyl-piperidin-1-yl)-pentyl]-2-oxo-1,2-dihydroquinolin-3-yl)-4-hydroxybenzamidine; Homo sapiens [Willardsen 2004]
- 3-(1-[5-((2S,6R)-2,6-dimethylpiperidin-1-yl)pentyl]-2-oxo-1,2-dihydroquinolin-3-yl)benzamidine; Homo sapiens [Willardsen 2004]
- 3-(1-[5-[(2R,6S)-2,6-dimethyltetrahydro-1(2H)-pyridinyl]pentyl]-2-oxo-1,2,3,4-tetrahydro-3-quinolinyl)-4-hy-droxybenzenecarboximidamide; Homo sapiens [Willardsen 2004]
- 3-(1-[5-[(2R,6S)-2,6-dimethyltetrahydro-1(2H)-pyridinyl]pentyl]-2-oxo-1,2,3,4-tetrahydro-3-quinolinyl)benzenecarboximidamide; Homo sapiens [Willardsen 2004]
- 3-(1H-imidazol-1-ylmethyl)-1-(4-methoxyphenyl)-5-methyl-6-[2'-(pyrrolidin-1-ylmethyl)biphenyl-4-yl]-1,6-dihydro-7H-pyrazolo[4,3-d]pyrimidin-7-one; Homo sapiens [Fevig 2006]
- 3-(3-carbamimidoyl-phenyl)-isoxazole-4-carboxylic acid (2'-sulfamoyl-biphenyl-4-yl)-amide (i.e. SA862); Homo sapiens [Pinto 2001]
- 3-(3-carbamimidoylphenyl)-N-(2'-sulfamoylbiphenyl-4-yl)-1,2-oxazole-4-carboxamide; Homo sapiens [Pinto 2010]
- 3-(4-(5-[(2R,6S)-2,6-dimethylpiperidin-1-yl]pentyl)-3-oxo-3,4-dihydro-2H-1,4-benzoxazin-2-yl)-4-hydroxybenzenecarboximidamide; Homo sapiens [Willardsen 2004]
- 3-(4-(5-[(2R,6S)-2,6-dimethylpiperidin-1-yl]pentyl)-3-oxo-3,4-dihydro-2H-1,4-benzoxazin-2-yl)benzenecarboximidamide (IC50: 3.0 nM); Homo sapiens [Willardsen 2004]
- 3-(4-[5-((2S,6R)-2,6-dimethylpiperidin-1-yl)pentyl]-3-oxo-3,4-dihydroquinoxalin-2-yl)benzamidine; Homo sapiens [Willardsen 2004]
- 3-(4-[5-((2S,6R)-2,6-dimethylpiperidin-1-yl)pentyl]-3-oxo-3,4-dihydroquinoxolin-2-yl)benzamidine; Homo sapiens [Willardsen 2004]
- 3-(4-[5-[(2R,6S)-2,6-dimethylpiperidin-1-yl]pentyl]-3-oxo-3,4-dihydro-2H-1,4-benzothiazin-2-yl)-1-benzenecarboximidamide; Homo sapiens [Willardsen 2004]
- 3-(4-[[(5-chloro-1H-indol-2-yl)carbonyl]amino]-3-[[(5-methyl-4,5,6,7-tetrahydro[1,3]thiazolo[5,4-c]pyridin-2-yl)carbonyl]amino]phenoxy)-2,2-dimethylpropanoic acid; Homo sapiens [Yoshikawa 2011]
- 3-([(3S)-3-[(naphthalen-2-ylsulfonyl)amino]-2-oxopyrrolidin-1-yl]methyl)benzenecarboximidamide; Homo sapiens [Pinto 2010]
- 3-([4-[(6-chloro-1-benzothiophen-2-yl)sulfonyl]-2-oxopiperazin-1-yl]methyl)benzenecarboximidamide; Homo sapiens [Pinto 2010]
- 3-([[3-(4-carbamimidoylphenyl)-4,5-dihydro-1,2-oxazol-5-yl]acetyl]amino)-4-(3,4-dihydroisoquinolin-2(1H)-yl)-4-oxobutanoic acid; Homo sapiens [Pinto 2010]
- 3-(aminomethyl)-6-[2'-[(aminooxy)sulfinyl]biphenyl-4-yl]-1-(4-methoxyphenyl)-1,4,5,6-tetrahydro-7H-pyrazolo[4,3-d]pyrimidin-7-one; Homo sapiens [Fevig 2006]
- 3-(iminomethyl)-1-(4-methoxyphenyl)-6-[2'-(pyrrolidin-1-ylmethyl)biphenyl-4-yl]-1,6-dihydro-7H-pyrazolo[4,3-d]pyrimidin-7-one; Homo sapiens [Fevig 2006]
- 3-[(4-methoxyphenyl)carbamoyl]-2-[[4-(4-methyl-1,4-diazepan-1-yl)benzoyl]amino]phenyl beta-D-glucopyranosiduronic acid; Homo sapiens [Ishihara 2015]
- 3-[(5-chloropyridin-2-yl)carbamoyl]-2-[[4-(1-methyl-2-oxo-1,2-dihydropyridin-3-yl)benzoyl]amino]phenyl b-D-glucopyranosiduronic acid; Homo sapiens [de Candia 2009a]
- 3-[6-(2'-[[(3R)-3-hydroxypyrrolidin-1-yl]methyl]biphenyl-4-yl)-7-oxo-3-(trifluoromethyl)-4,5,6,7-tetrahydro-1H-pyrazolo[3,4-c]pyridin-1-yl]benzamide; Homo sapiens [Pinto 2006]
- 3-[6-(2'-dimethylaminomethyl-biphenyl-4-yl)-7-oxo-3-trifluoromethyl-4,5,6,7-tetrahydro-pyrazolo[3,4-c]pyridine-1-yl]-benzamide (the inhibitor shows good fXa potency, selectivity, in vivo efficacy and oral bioavailability); Homo sapiens [Pinto 2006]
- 3-[6-[2'-[(dimethylamino)methyl]biphenyl-4-yl]-7-oxo-3-(trifluoromethyl)-4,5,6,7-tetrahydro-1H-pyrazolo[3,4-c]pyridin-1-yl]benzamide; Homo sapiens [Pinto 2006, Pinto 2010]
- 3-[7-fluoro-3-methyl-6-[4-(2-oxopiperidin-1-yl)phenyl]-1H-indazol-1-yl]benzenecarboximidamide; Homo sapiens [de Candia 2009a]
- 3-[[(3S)-3-[[(7-methoxynaphthalen-2-yl)sulfonyl](methyl)amino]-2-oxopyrrolidin-1-yl]methyl]benzenecarboximidamide; Homo sapiens [Pinto 2010]
- 3-[[(3S)-3-[[(7-methoxynaphthalen-2-yl)sulfonyl]amino]-2-oxopyrrolidin-1-yl]methyl]benzenecarboximidamide; Homo sapiens [Pinto 2010]
- 3-[[(5-chloro-1H-indol-2-yl)carbonyl]amino]-4-[[(5-methyl-4,5,6,7-tetrahydro[1,3]thiazolo[5,4-c]pyridin-2-yl)carbonyl]amino]butanoic acid; Homo sapiens [Yoshikawa 2011]
- 3-amino-2,3-dihydro-1,3-benzoxazol-5-yl [1-[3-fluoro-2'-(methoxysulfinyl)biphenyl-4-yl]-2-oxopiperidin-3-yl]methanesulfonate; Homo sapiens [Smallheer 2008]
- 3-amino-4-chloro-N-[(1R)-2-(1'-methyl-4,4'-bipiperidin-1-yl)-2-oxo-1-phenylethyl]benzamide; Homo sapiens [Pinto 2010]
- 3-amino-4-chloro-N-[(1R)-2-[4-[4-fluoro-2-(methylsulfonyl)phenyl]piperazin-1-yl]-2-oxo-1-phenylethyl]benzamide; Homo sapiens [Pinto 2010]
- 3-amino-N-[(1R)-2-oxo-1-phenyl-2-[(2'-sulfamoylbiphenyl-4-yl)amino]ethyl]-1H-indazole-5-carboxamide; Homo sapiens [Pinto 2010]
- 3-carbamimidoyl-N-[(1R)-2-oxo-1-phenyl-2-[(2'-sulfamoylbiphenyl-4-yl)amino]ethyl]benzamide; Homo sapiens [Pinto 2010]
- 3-carbamimidoylbenzamide; Homo sapiens [Pinto 2010]
- 3-chloro-2-[2-[(5-chloropyridin-2-yl)amino]-2-oxoethyl]-N-[(3R,4S)-3-fluoro-1-(propan-2-yl)piperidin-4-yl]benzamide; Homo sapiens [de Candia 2009a]
- 3-chloro-2-[2-[(5-chloropyridin-2-yl)amino]-2-oxoethyl]-N-[1-(propan-2-yl)piperidin-4-yl]benzamide; Homo sapiens [de Candia 2009a]
- 3-chloro-4-[3-[(4-chlorophenyl)amino]-3-oxopropyl]-5-([[5-(propan-2-yl)-4,5,6,7-tetrahydro[1,3]thiazolo[5,4-c]pyridin-2-yl]carbonyl]amino)benzoic acid; Homo sapiens [de Candia 2009a]
- 3-chloro-N-(4-chloro-2-([(4-chlorophenyl)-amino]carbonyl)phenyl)-4-[(4-methyl-1-piperazinyl)methyl]-2-thiophenecarboxamide (binding structure and mechanism); Homo sapiens [Adler 2002]
- 3-chloro-N-(4-chloro-2-([(5-chloro-2-pyridinyl)amino]carbonyl)-6-methoxyphenyl)-4-([(4,5-dihydro-2-oxazolyl)methylamino]methyl)-2-thiophenecarboxamide (binding structure and mechanism, good bioavailability); Homo sapiens [Adler 2002]
- 3-chloro-N-[(1R)-2-(1'-methyl-4,4'-bipiperidin-1-yl)-2-oxo-1-phenylethyl]-1H-indole-6-carboxamide; Homo sapiens [Pinto 2010]
- 3-chloro-N-[(1R,2S)-2-[[4-(2-oxopyridin-1(2H)-yl)benzoyl]amino]cyclohexyl]-1H-indole-6-carboxamide; Homo sapiens [Pinto 2010]
- 3-chloro-N-[(3S)-1-(5-fluoro-1,2,3,4-tetrahydroisoquinolin-6-yl)-2-oxopyrrolidin-3-yl]-1H-indole-6-sulfonamide; Homo sapiens [Watson 2011]
- 3-chloro-N-[(3S)-1-(7-fluoro-1,2,3,4-tetrahydroisoquinolin-6-yl)-2-oxopyrrolidin-3-yl]-1H-indole-6-sulfonamide; Homo sapiens [Watson 2011]
- 3-chloro-N-[(3S)-1-[1-(dimethylamino)-2,3-dihydro-1H-inden-5-yl]-2-oxopyrrolidin-3-yl]-1H-indole-6-sulfonamide; Homo sapiens [Young 2011]
- 3-chloro-N-[(3S)-1-[1-(methylamino)-2,3-dihydro-1H-inden-5-yl]-2-oxopyrrolidin-3-yl]-1H-indole-6-sulfonamide; Homo sapiens [Young 2011]
- 3-chloro-N-[(3S)-2-oxo-1-(1,2,3,4-tetrahydroisoquinolin-6-yl)pyrrolidin-3-yl]-1H-indole-6-sulfonamide; Homo sapiens [Watson 2011]
- 3-chloro-N-[(3S)-2-oxo-1-(1,2,3,4-tetrahydroisoquinolin-7-yl)pyrrolidin-3-yl]-1H-indole-6-sulfonamide; Homo sapiens [Watson 2011]
- 3-chloro-N-[(3S)-2-oxo-1-(2,3,4,5-tetrahydro-1H-2-benzazepin-7-yl)pyrrolidin-3-yl]-1H-indole-6-sulfonamide; Homo sapiens [Watson 2011]
- 3-chloro-N-[(3S)-2-oxo-1-[4-(pyrrolidin-2-yl)phenyl]pyrrolidin-3-yl]-1H-indole-6-sulfonamide; Homo sapiens [Young 2011]
- 3-chloro-N-[2-[(4-chlorophenyl)carbamoyl]-4-methylphenyl]-1-benzothiophene-2-carboxamide; Homo sapiens [Pinto 2010]
- 3-chloro-N-[2-[(4-fluorophenyl)carbamoyl]-4-methylphenyl]-1-benzothiophene-2-carboxamide; Homo sapiens [Pinto 2010]
- 3-chloro-N-[2-[[(4-fluorophenyl)amino]carbonyl]-4-methylphenyl]benzo[b]thiophene-2-carboxamide (highly potent and selective non-amidine inhibitor, reversibel inhibition, 5fold higher affinity for the free factor Xa than for the enzyme/substrate complex, inhibition mechanism, 19fold decreased inhibitory effect in presence of phospholipid); Homo sapiens [Liang 2003]
- 3-chloro-N-[4-chloro-2-[(5-chloropyridin-2-yl)carbamoyl]-6-methoxyphenyl]-4-[[2-(methylamino)-1H-imidazol-1-yl]methyl]thiophene-2-carboxamide; Homo sapiens [Pinto 2010]
- 3-hydroxy-2-[[4-(4-methyl-1,4-diazepan-1-yl)benzoyl]amino]-N-(5-methyl-2-pyridyl)benzamide; Homo sapiens [Ishihara 2015]
- 3-hydroxy-4'-methoxy-2-[[4-(4-methyl-1,4-diazepan-1-yl)benzoyl]amino]benzanilide; Homo sapiens [Ishihara 2015]
- 3-hydroxy-4'-methoxy-4-methyl-2-[[4-(4-methyl-1,4-diazepan-1-yl)benzoyl]amino]benzanilide; Homo sapiens [Ishihara 2015]
- 3-hydroxy-4'-methyl-2-[[4-(4-methyl-1,4-diazepan-1-yl)benzoyl]amino]benzanilide; Homo sapiens [Ishihara 2015]
- 3-hydroxy-N-(5-methoxy-2-pyridyl)-2-[[4-(4-methyl-1,4-diazepan-1-yl)benzoyl]amino]benzamide; Homo sapiens [Ishihara 2015]
- 3-methyl-1-[3-(5-oxo-4,5-dihydro-1H-1,2,4-triazol-3-yl)phenyl]-6-[2'-(pyrrolidin-1-ylmethyl)biphenyl-4-yl]-1,4,5,6-tetrahydro-7H-pyrazolo[3,4-c]pyridin-7-one; Homo sapiens [Quan 2010]
- 3-methyl-N-[(1R)-2-(1'-methyl-4,4'-bipiperidin-1-yl)-2-oxo-1-phenylethyl]-1H-indole-6-carboxamide; Homo sapiens [Pinto 2010]
- 3-{4-[5-((2S,6R)-2,6-dimethylpiperidin-1-yl)-pentyl]-3-oxo-3,4-dihydro-2H-benzo[1,4]thiazin-2-yl}-4-hydroxybenzamidine; Homo sapiens [Willardsen 2004]
- 4'-[1-(4-methoxyphenyl)-4-methyl-7-oxo-3-(trifluoromethyl)-1,7-dihydro-6H-pyrazolo[3,4-d]pyridazin-6-yl]biphenyl-2-sulfonamide; Homo sapiens [de Candia 2009a]
- 4'-[1-(4-methoxyphenyl)-7-oxo-3-(trifluoromethyl)-1,7-dihydro-6H-pyrazolo[4,3-d]pyrimidin-6-yl]biphenyl-2-sulfonamide; Homo sapiens [de Candia 2009a]
- 4'-chloro-3-hydroxy-2-[[4-(4-methyl-1,4-diazepan-1-yl)benzoyl]amino]benzanilide; Homo sapiens [Ishihara 2015]
- 4,4'-[(2-oxocycloheptane-1,3-diylidene)di(E)methylylidene]dibenzenecarboximidamide; Homo sapiens [Pinto 2010]
- 4,4'-[2,6-pyridinediylbis(oxy)]bis(benzenecarboximidamide); Homo sapiens [Liang 2003]
- 4-(3-(aminoiminomethyl)phenyl)-1-(6-chloro-benzo[b]thiophene-2-sulfonyl)-piperazin-2-one; Homo sapiens [Choi-Sledeski 2003]
- 4-(4-(2-oxopyridin-1(2H)-yl)benzamido)-3-(3,4,5-trimethoxybenzamido)benzoic acid; Homo sapiens [Yang 2015]
- 4-(4-[5-[([[(5-chlorothiophen-2-yl)carbonyl]oxy]amino)methyl]-2-oxo-1,3-oxazolidin-3-yl]phenyl)morpholin-3-one; Homo sapiens [de Candia 2009a]
- 4-(4-amino-quinazolin-7-ylmethyl)-1-(6-chloro-benzo[b]thiophene-2-sulfonyl)-piperazin-2-one; Homo sapiens [Choi-Sledeski 2003]
- 4-([[(5-chlorothiophen-2-yl)carbonyl]amino]methyl)-3-fluoro-5-[[(5-methyl-4,5,6,7-tetrahydro[1,3]thiazolo[5,4-c]pyridin-2-yl)carbonyl]amino]benzoic acid; Homo sapiens [de Candia 2009a]
- 4-(benzo[b]thien-2-ylsulfonyl)-1-(1H-pyrrolo[3,2-c]pyridin-2-ylmethyl)-piperazin-2-one; Homo sapiens [Choi-Sledeski 2003]
- 4-[(3-chlorobenzo[b]thien-2-yl)sulfonyl]-1-(1H-pyrrolo[3,2-c]pyridin-2-ylmethyl)-piperazin-2-one; Homo sapiens [Choi-Sledeski 2003]
- 4-[(4'-chloro[1,1'-biphenyl]-4-yl)sulfonyl]-1-(1H-pyrrolo[3,2-c]pyridin-2-ylmethyl)-piperazin-2-one; Homo sapiens [Choi-Sledeski 2003]
- 4-[(5'-chloro[2,2'-bithiophen]-5-yl)sulfonyl]-1-(1H-pyrrolo[3,2-c]pyridin-2-ylmethyl)-piperazine-2-one; Homo sapiens [Choi-Sledeski 2003]
- 4-[(5-chloro-1H-indol-2-yl)sulfonyl]-1-(1H-pyrrolo[3,2-c]pyridin-2-ylmethyl)piperazin-2-one; Homo sapiens [Pinto 2010]
- 4-[(6-bromobenzo[b]thien-2-yl)sulfonyl]-1-(1H-pyrrolo[3,2-c]pyridin-2-ylmethyl)-piperazin-2-one; Homo sapiens [Choi-Sledeski 2003]
- 4-[(6-chloro-1-benzothiophen-2-yl)sulfonyl]-1-(1H-pyrrolo[3,2-c]pyridin-2-ylmethyl)piperazin-2-one; Homo sapiens [Pinto 2010]
- 4-[(6-chloro-2-naphthalenyl)sulfonyl]-1-[[1-(4-pyridinyl)-4-piperidinyl]-methyl]piperazinone (i.e. M55113, strong inhibitor, highly selective for factor Xa over trypsin and thrombin); Homo sapiens [Nishida 2001]
- 4-[(6-chlorobenzo[b]thien-2-yl)sulfonyl]-1-(1H-imidazo[4,5-c]pyridin-2-ylmethyl)-piperazin-2-one; Homo sapiens [Choi-Sledeski 2003]
- 4-[(6-chlorobenzo[b]thien-2-yl)sulfonyl]-1-(1H-pyrrolo[2,3-c]pyridin-2-ylmethyl)-piperazin-2-one; Homo sapiens [Choi-Sledeski 2003]
- 4-[(6-chlorobenzo[b]thien-2-yl)sulfonyl]-1-(1H-pyrrolo[3,2-b]pyridin-2-ylmethyl)-piperazin-2-one; Homo sapiens [Choi-Sledeski 2003]
- 4-[(6-chlorobenzo[b]thien-2-yl)sulfonyl]-1-(1H-pyrrolo[3,2-c]pyridin-2-ylmethyl)-piperazin-2-one; Homo sapiens, Rattus norvegicus [Choi-Sledeski 2003]
- 4-[(6-chlorobenzo[b]thien-2-yl)sulfonyl]-1-(furo[3,2-c]pyridin-2-ylmethyl)-piperazin-2-one; Homo sapiens [Choi-Sledeski 2003]
- 4-[(6-chlorobenzo[b]thien-2-yl)sulfonyl]-1-[(1-methyl-1H-pyrrolo[3,2-c]pyridin-2-yl)methyl]-piperazin-2-one; Rattus norvegicus [Choi-Sledeski 2003]
- 4-[(6-chlorobenzo[b]thien-2-yl)sulfonyl]-1-[(4,5-dihydro-4-oxo-1H-pyrrolo[3,2-c]pyridin-2-yl)methyl]-piperazin-2-one; Homo sapiens [Choi-Sledeski 2003]
- 4-[(6-chlorobenzo[b]thien-2-yl)sulfonyl]-1-[(5-oxido-1H-pyrrolo[3,2-c]pyridin-2-yl)methyl]-piperazin-2-one; Homo sapiens [Choi-Sledeski 2003]
- 4-[(6-chlorobenzo[b]thien-2-yl)sulfonyl]-1-[[1-(2-hydroxyethyl)-1H-pyrrolo[3,2-c]pyridin-2-yl]methyl]-piperazin-2-one; Rattus norvegicus [Choi-Sledeski 2003]
- 4-[(6-chlorothieno[2,3-b]pyridin-2-yl)sulfonyl]-1-(1H-pyrrolo[3,2-c]pyridin-2-ylmethyl)-piperazin-2-one; Homo sapiens [Choi-Sledeski 2003]
- 4-[(6-chlorothieno[3,2-b]pyridin-2-yl)sulfonyl]-1-(1H-pyrrolo[3,2-c]pyridin-2-ylmethyl)-piperazin-2-one; Homo sapiens [Choi-Sledeski 2003]
- 4-[2-[(5-chloropyridin-2-yl)amino]-2-oxoethyl]-3-methoxy-5-[[1-(propan-2-yl)piperidin-4-yl]carbamoyl]benzoic acid; Homo sapiens [de Candia 2009a]
- 4-[3-[(4-chlorophenyl)amino]-3-oxopropyl]-3-([[5-(propan-2-yl)-4,5,6,7-tetrahydro[1,3]thiazolo[5,4-c]pyridin-2-yl]carbonyl]amino)-5-(trifluoromethyl)benzoic acid; Homo sapiens [de Candia 2009a]
- 4-[[(1E)-2-(4-chlorophenyl)ethenyl]sulfonyl]-1-(1H-pyrrolo[3,2-c]pyridin-2-ylmethyl)-piperazin-2-one; Homo sapiens [Choi-Sledeski 2003]
- 4-[[(1E)-2-(5-chloro-2-thienyl)ethenyl]sulfonyl]-1-(1H-pyrrolo[3,2-c]pyridin-2-ylmethyl)-piperazin-2-one; Homo sapiens [Choi-Sledeski 2003]
- 4-[[(1E)-2-(5-chloro-4-methoxy-2-thienyl)ethenyl]sulfonyl]-1-(1H-pyrrolo[3,2-c]pyridin-2-ylmethyl)-piperazin-2-one; Homo sapiens [Choi-Sledeski 2003]
- 4-[[(2-carbamimidoyl-1,2,3,4-tetrahydroisoquinolin-7-yl)oxy]methyl]-1-(pyridin-4-yl)piperidine-4-carboxylic acid; Homo sapiens [Pinto 2010]

References:
[Liang 2003] Liang, A.M.; Light, D.R.; Kochanny, M.; Rumennik, G.; Trinh, L.; Lentz, D.; Post, J.; Morser, J.; Snider, M. Discovery and characterization of a potent and selective non-amidine inhibitor of human factor Xa (2003), Biochem. Pharmacol., 65, 1407-1418.
[Adler 2002] Adler, M.; Kochanny, M.J.; Ye, B.; Rumennik, G.; Light, D.R.; Biancalana, S.; Whitlow, M. Crystal structures of two potent nonamidine inhibitors bound to factor Xa (2002), Biochemistry, 41, 15514-15523.
[Majumder 2003] Majumder, R.; Wang, J.; Lentz, B.R. Effects of water-soluble phosphatidylserine on bovine factor Xa: functional and structural changes plus dimerization (2003), Biophys. J., 84, 1238-1251.
[Nishida 2001] Nishida, H.; Miyazaki, Y.; Kitamura, Y.; Ohashi, M.; Matsusue, T.; Okamoto, A.; Hosaka, Y.; Ohnishi, S.; Mochizuki, H. Synthesis and evaluation of 1-arylsulfonyl-3-piperazinone derivatives as factor Xa inhibitor (2001), Chem. Pharm. Bull., 49, 1237-1244.
[Verner 2001] Verner, E.; Katz, B.A.; Spencer, J.R.; Allen, D.; Hataye, J.; Hruzewicz, W.; Hui, H.C.; Kolesnikov, A.; Li, Y.; Luong, C.; Martelli, A.; Radika, K.; Rai, R.; She, M.; Shrader, W.; Sprengeler, P.A.; Trapp, S.; Wang, J.; Young, W.B.; Mackman, R.L. Development of serine protease inhibitors displaying a multicentered short 2.3 ANG hydrogen bond binding mode: inhibitors of urokinase-type plasminogen activator and factor Xa (2001), J. Med. Chem., 44, 2753-2771.
[Pinto 2001] Pinto, D.J.; Orwat, M.J.; Wang, S.; Fevig, J.M.; Quan, M.L.; Amparo, E.; Cacciola, J.; Rossi, K.A.; Alexander, R.S.; Smallwood, A.M.; Luettgen, J.M.; Liang, L.; Aungst, B.J.; Wright, M.R.; Knabb, R.M.; Wong, P.C.; Wexler, R.R.; Lam, P.Y. Discovery of 1-[3-(aminomethyl)phenyl]-N-3-fluoro-[2'-(methylsulfonyl)-[1,1'-biphenyl]-4 -yl]-3-(trifluoromethyl)-1H-pyrazole-5-carboxamide (DPC423), a highly potent, selective, and orally bioavailable inhibitor of blood coagulation factor Xa (2001), J. Med. Chem., 44, 566-578.
[Choi-Sledeski 2003] Choi-Sledeski, Y.M.; Kearney, R.; Poli, G.; Pauls, H.; Gardner, C.; Gong, Y.; Becker, M.; Davis, R.; Spada, A.; Liang, G.; Chu, V.; Brown, K.; Collussi, D.; Leadley, R.Jr.; Rebello, S.; Moxey, P.; Morgan, S.; Bentley, R.; Kasiewski, C.; Maignan, S.; Guilloteau, J.P.; Mikol, V. Discovery of an orally efficacious inhibitor of coagulation factor Xa which incorporates a neutral P1 ligand (2003), J. Med. Chem., 46, 681-684.
[Chu 2001] Chu, V.; Brown, K.; Colussi, D.; Gao, J.; Bostwick, J.; Kasiewski, C.; Bentley, R.; Morgan, S.; Guertin, K.; Pauls, H.W.; Gong, Y.; Zulli, A.; Perrone, M.H.; Dunwiddie, C.T.; Leadley, R.J. Pharmacological characterization of a novel factor Xa inhibitor, FXV673 (2001), Thromb. Res., 103, 309-324.
[Willardsen 2004] Willardsen, J.A.; Dudley, D.A.; Cody, W.L.; Chi, L.; McClanahan, T.B.; Mertz, T.E.; Potoczak, R.E.; Narasimhan, L.S.; Holland, D.R.; Rapundalo, S.T.; Edmunds, J.J. Design, synthesis, and biological activity of potent and selective inhibitors of blood coagulation factor Xa (2004), J. Med. Chem., 47, 4089-4099.
[Fevig 2006] Fevig, J.M.; Cacciola, J.; Buriak, J.; Rossi, K.A.; Knabb, R.M.; Luettgen, J.M.; Wong, P.C.; Bai, S.A.; Wexler, R.R.; Lam, P.Y. Preparation of 1-(4-methoxyphenyl)-1H-pyrazolo[4,3-d]pyrimidin-7(6H)-ones as potent, selective and bioavailable inhibitors of coagulation factor Xa (2006), Bioorg. Med. Chem. Lett., 16, 3755-3760.
[Pinto 2006] Pinto, D.J.; Galemmo, R.A.; Quan, M.L.; Orwat, M.J.; Clark, C.; Li, R.; Wells, B.; Woerner, F.; Alexander, R.S.; Rossi, K.A.; Smallwood, A.; Wong, P.C.; Luettgen, J.M.; Rendina, A.R.; Knabb, R.M.; He, K.; Wexler, R.R.; Lam, P.Y. Discovery of potent, efficacious, and orally bioavailable inhibitors of blood coagulation factor Xa with neutral P1 moieties (2006), Bioorg. Med. Chem. Lett., 16, 5584-5589.
[Nagata 2007] Nagata, T.; Yoshino, T.; Haginoya, N.; Yoshikawa, K.; Isobe, Y.; Furugohri, T.; Kanno, H. Cycloalkanediamine derivatives as novel blood coagulation factor Xa inhibitors (2007), Bioorg. Med. Chem. Lett., 17, 4683-4688.
[Smallheer 2008] Smallheer, J.M.; Wang, S.; Laws, M.L.; Nakajima, S.; Hu, Z.; Han, W.; Jacobson, I.; Luettgen, J.M.; Rossi, K.A.; Rendina, A.R.; Knabb, R.M.; Wexler, R.R.; Lam, P.Y.; Quan, M.L. Sulfonamidolactam inhibitors of coagulation factor Xa (2008), Bioorg. Med. Chem. Lett., 18, 2428-2433.
[Imaeda 2008a] Imaeda, Y.; Kawamoto, T.; Tobisu, M.; Konishi, N.; Hiroe, K.; Kawamura, M.; Tanaka, T.; Kubo, K. Discovery of piperazinylimidazo[1,2-a]pyridines as novel S4 binding elements for orally active factor Xa inhibitors (2008), Bioorg. Med. Chem., 16, 3125-3140.
[Imaeda 2008b] Imaeda, Y.; Kuroita, T.; Sakamoto, H.; Kawamoto, T.; Tobisu, M.; Konishi, N.; Hiroe, K.; Kawamura, M.; Tanaka, T.; Kubo, K. Discovery of imidazo[1,5-c]imidazol-3-ones: weakly basic, orally active factor Xa inhibitors (2008), J. Med. Chem., 51, 3422-3436.
[Quan 2010] Quan, M.L.; Pinto, D.J.; Rossi, K.A.; Sheriff, S.; Alexander, R.S.; Amparo, E.; Kish, K.; Knabb, R.M.; Luettgen, J.M.; Morin, P.; Smallwood, A.; Woerner, F.J.; Wexler, R.R. Phenyltriazolinones as potent factor Xa inhibitors (2010), Bioorg. Med. Chem. Lett., 20, 1373-1377.
[de Candia 2009a] de Candia, M.; Lopopolo, G.; Altomare, C. Novel factor Xa inhibitors: a patent review (2009), Expert Opin. Ther. Pat., 19, 1535-1580.
[de Candia 2009b] de Candia, M.; Liantonio, F.; Carotti, A.; De Cristofaro, R.; Altomare, C. Fluorinated benzyloxyphenyl piperidine-4-carboxamides with dual function against thrombosis: inhibitors of factor Xa and platelet aggregation (2009), J. Med. Chem., 52, 1018-1028.
[Young 2011] Young, R.J.; Adams, C.; Blows, M.; Brown, D.; Burns-Kurtis, C.L.; Chan, C.; Chaudry, L.; Convery, M.A.; Davies, D.E.; Exall, A.M.; Foster, G.; Harling, J.D.; Hortense, E.; Irvine, S.; Irving, W.R.; Jackson, S.; Kleanthous, S.; Pateman, A.J.; Patikis, A.N.; Roethka, T.J.; Senger, S.; Stelman, G.J.; Toomey, J.R. Structure and property based design of factor Xa inhibitors: pyrrolidin-2-ones with aminoindane and phenylpyrrolidine P4 motifs (2011), Bioorg. Med. Chem. Lett., 21, 1582-1587.
[Watson 2011] Watson, N.S.; Adams, C.; Belton, D.; Brown, D.; Burns-Kurtis, C.L.; Chaudry, L.; Chan, C.; Convery, M.A.; Davies, D.E.; Exall, A.M.; Harling, J.D.; Irvine, S.; Irving, W.R.; Kleanthous, S.; McLay, I.M.; Pateman, A.J.; Patikis, A.N.; Roethke, T.J.; Senger, S.; Stelman, G.J.; Toomey, J.R.; West, R.I.; Whittaker, C. The discovery of potent and long-acting oral factor Xa inhibitors with tetrahydroisoquinoline and benzazepine P4 motifs (2011), Bioorg. Med. Chem. Lett., 21, 1588-1592.
[Yoshikawa 2011] Yoshikawa, K.; Yoshino, T.; Yokomizo, Y.; Uoto, K.; Naito, H.; Kawakami, K.; Mochizuki, A.; Nagata, T.; Suzuki, M.; Kanno, H.; Takemura, M.; Ohta, T. Design, synthesis and SAR of novel ethylenediamine and phenylenediamine derivatives as factor Xa inhibitors (2011), Bioorg. Med. Chem. Lett., 21, 2133-2140.
[Pinto 2010] Pinto, D.; Smallheer, J.; Cheney, D.; Knabb, R.; Wexler, R. Factor Xa inhibitors: Next-generation antithrombotic agents (2010), J. Med. Chem., 53, 6243-6274.
[Ishihara 2015] Ishihara, T.; Koga, Y.; Iwatsuki, Y.; Hirayama, F. Identification of potent orally active factor Xa inhibitors based on conjugation strategy and application of predictable fragment recommender system (2015), Bioorg. Med. Chem., 23, 277-289.
[Yang 2015] Yang, J.; Su, G.; Ren, Y.; Chen, Y. Synthesis of 3,4-diaminobenzoyl derivatives as factor Xa inhibitors (2015), Eur. J. Med. Chem., 101, 41-51 .
[Ilin 2019] Ilin, I.; Lipets, E.; Sulimov, A.; Kutov, D.; Shikhaliev, K.; Potapov, A.; Krysin, M.; Zubkov, F.; Sapronova, L.; Ataullakhanov, F.; Sulimov, V. New factor Xa inhibitors based on 1,2,3,4-tetrahydroquinoline developed by molecular modelling (2019), J. Mol. Graph. Model., 89, 215-224 .